aspartate racemase
EC 5.1.1.13
Class: Isomerases > Racemases and epimerases > Acting on amino acids and derivatives
Systematic name: aspartate racemase
Also called: D-aspartate racemase; McyF

Reaction
L-aspartate = D-aspartate

Reactions in KEGG
L-Aspartate <=> D-Aspartate (R00491)

Substrates
L-aspartate

Products
D-aspartate

Pathways
Alanine, aspartate and glutamate metabolism (map00250)
D-Amino acid metabolism (map00470)
Metabolic pathways (map01100)

Comment
Also acts, at half the rate, on L-alanine.

Orthologs
aspartate racemase (racD, K01779)

History
EC 5.1.1.13 created 1976

References
Lamont HC et al. Partial purification and characterization of an aspartate racemase from Streptococcus faecalis. J Biol Chem 247:5103-6 (1972) PMID:4626916
Yamauchi T et al. Properties of aspartate racemase, a pyridoxal 5'-phosphate-independent amino acid racemase. J Biol Chem 267:18361-4 (1992) PMID:1526977
Liu L et al. Crystal structure of aspartate racemase from Pyrococcus horikoshii OT3 and its implications for molecular mechanism of PLP-independent racemization. J Mol Biol 319:479-89 (2002) PMID:12051922
Sielaff H et al. The mcyF gene of the microcystin biosynthetic gene cluster from Microcystis aeruginosa encodes an aspartate racemase. Biochem J 373:909-16 (2003) PMID:12713441
Yamashita T et al. Molecular identification of monomeric aspartate racemase from Bifidobacterium bifidum. Eur J Biochem 271:4798-803 (2004) PMID:15606767
